Stub1: innate immunity interactions
Curated in InnateDB. Organism: Mus musculus.

Complex of 10 interactors (physical association; Tlr4 dna). anti bait coimmunoprecipitation, macrophage, ascites, PMID 21911421
Complex of 5 interactors (physical association). pull down, macrophage, ascites, PMID 21911421
Complex of 8 interactors (physical association; Tlr9 dna). anti bait coimmunoprecipitation, macrophage, ascites, PMID 21911421
Stub1 interacts with Hspa8 (physical association). anti tag coimmunoprecipitation, PMID 21911421; affinity chromatography technology, PMID 23612611
Stub1 interacts with Prkcz (physical association). anti tag coimmunoprecipitation, PMID 21911421
Stub1 interacts with Src (physical association). anti tag coimmunoprecipitation, PMID 21911421
Stub1 interacts with Stat4 (physical association). anti tag coimmunoprecipitation, epithelial cell, embryonic kidney cell line, PMID 26695369
Stub1 physically interacts with Hspa8 (physical interaction). pull down, PMID 21911421
Stub1 physically interacts with Prkcz (physical interaction). pull down, PMID 21911421
Stub1 physically interacts with Src (physical interaction). pull down, PMID 21911421
Traf6 interacts with Stub1 (physical association). anti tag coimmunoprecipitation, PMID 21911421; affinity chromatography technology, PMID 24578159